One subsystem of iEKO11_1354, a genome-scale metabolic model of Escherichia coli KO11FL: 1 reaction and 2 genes.

- 2,4-Dihydroxyhept-2-enedioate -> Pyruvate + Succinic semialdehyde in the cytosol. 2,4-dihydroxyhept-2-ene-1,7-dioic acid aldolase (EC 4.1.2.52), encoded by EKO11_3965 and rhmA.

Subsystem: Alternate Carbon metabolism